Septin1 (MGI:MGI:1858916)
Organism: Mus musculus
Type: Gene Ontology causal activity model

Annotated activities:
- Septin1 acts causally upstream of or within meiotic metaphase chromosome alignment (occurs in oocyte) [PMID 21932310]
- Septin1 acts causally upstream of or within spindle assembly involved in female meiosis (occurs in oocyte) [PMID 21932310]
Other statements:
- Septin1 (located in meiotic spindle (part of oocyte)) [PMID 21932310]
- Septin1 (located in midbody (part of oocyte)) [PMID 21932310]